2,5-Dichloro-2,5-cyclohexadiene-1,4-diol (cpd04003) in ModelSEED biochemistry

formula C6H6Cl2O2, charge 0, mass 180.0; SMILES OC1C=C(Cl)C(O)C=C1Cl; InChIKey CPXFTNFOQXXRBF-UHFFFAOYSA-N

Synonyms: (1S,4S)-2,5-dichloro-2,5-cyclohexadiene-1,4-diol; 1,4-Dihydroxyl-2,5-dichloro-2,5-cyclohexadiene; 1,4-dihydroxyl-2,5-dichloro-2,5-cyclohexadiene; 2,5-DDOL; 2,5-dichlorocyclohexa-2,5-dien-1,4-diol; 2,5-dichlorocyclohexa-2,5-diene-1,4-diol

KEGG C06599; MetaCyc 25-DDOL; ChEBI 28975

Formed in:
- H2O + 2,4,5-Trichloro-2,5-cyclohexadiene-1-ol <=> H+ + Cl- + 2,5-Dichloro-2,5-cyclohexadiene-1,4-diol (rxn03671, EC 3.8.1.5)
- 2 H2O + 1,3,4,6-Tetrachloro-1,4-cyclohexadiene <=> 2 H+ + 2 Cl- + 2,5-Dichloro-2,5-cyclohexadiene-1,4-diol (rxn48721)
Consumed in:
- NAD + 2,5-Dichloro-2,5-cyclohexadiene-1,4-diol => NADH + H+ + 2,5-Dichlorohydroquinone (rxn03557, EC 1.3.1.-)
- NAD + 2,5-Dichloro-2,5-cyclohexadiene-1,4-diol => NADH + H+ + 2,5-DCHQ (rxn20042, EC 1.1.-.-)
- NAD + 2,5-Dichloro-2,5-cyclohexadiene-1,4-diol => NADH + ADP + 2,5-Dichlorohydroquinone (rxn31698, EC 1.3.1.-)